One subsystem of Bordbar2011_TissueSpecific-Myocyte_MetablicNetwork (BioModels MODEL1111070002), a genome-scale metabolic model of Homo sapiens: 1 reaction and 1 gene.

1. Aminoacetone:oxygen oxidoreductase(deaminating)(flavin-containing), EC 1.4.3.21, 1.4.3.4, 1.4.3.6
   Aminoacetone + H2O + O2 => Hydrogen peroxide + Methylglyoxal + Ammonium  (cytoplasm)
   Genes: NM_003734.2

Subsystem: Glycine, Serine, and Threonine Metabolism